A KEGG ortholog group

Name of this ortholog: global nitrogen regulator NrpRII
KEGG ortholog K21640
Symbol: nrpRII
